Kinase or kinase group: PKC beta
Species: Mus musculus
Database: Phospho.ELM

Substrates and sites (1):
- Mapk9 (mitogen-activated protein kinase 9): S129 IHMELDHERMSYLLYQMLCGI; PMID 16061178

Sites on further substrates, whose names and species are missing from this copy:
- T497 EHMMDGVTTRTFCGTPDYIAP; PMID 15364915
